Pathway: UDP-N-acetyl-alpha-D-glucosamine biosynthesis
Organism: Shewanella amazonensis (strain ATCC BAA-1098 / SB2B)

Class: Nucleotide-sugar biosynthesis

Sub-pathway: N-acetyl-alpha-D-glucosamine 1-phosphate from alpha-D-glucosamine 6-phosphate (route II)
Step 2 of 2: Bifunctional protein GlmU, gene glmU (Sama_3642), UniProt A1SBT8, EC 2.7.7.23, 2.3.1.157
  alpha-D-glucosamine 1-phosphate + acetyl-CoA = N-acetyl-alpha-D-glucosamine 1-phosphate + CoA + H(+) [RHEA:13725]
  N-acetyl-alpha-D-glucosamine 1-phosphate + UTP + H(+) = UDP-N-acetyl-alpha-D-glucosamine + diphosphate [RHEA:13509]
  Cofactors: Mg(2+)
  Location: Cytoplasm
  Evidence for the pathway: by sequence model

Sub-pathway: UDP-N-acetyl-alpha-D-glucosamine from N-acetyl-alpha-D-glucosamine 1-phosphate
Step 1 of 1: Bifunctional protein GlmU, gene glmU (Sama_3642), UniProt A1SBT8, EC 2.7.7.23, 2.3.1.157
  alpha-D-glucosamine 1-phosphate + acetyl-CoA = N-acetyl-alpha-D-glucosamine 1-phosphate + CoA + H(+) [RHEA:13725]
  N-acetyl-alpha-D-glucosamine 1-phosphate + UTP + H(+) = UDP-N-acetyl-alpha-D-glucosamine + diphosphate [RHEA:13509]
  Cofactors: Mg(2+)
  Location: Cytoplasm
  Function: Catalyzes the last two sequential reactions in the de novo biosynthetic pathway for UDP-N-acetylglucosamine (UDP-GlcNAc). The C-terminal domain catalyzes the transfer of acetyl group from acetyl coenzyme A to glucosamine-1-phosphate (GlcN-1-P) to produce N-acetylglucosamine-1-phosphate (GlcNAc-1-P), which is converted into UDP-GlcNAc by the transfer of uridine 5-monophosphate (from uridine 5-triphosphate), a reaction catalyzed by the N-terminal domain.
  Evidence for the pathway: by sequence model
